Mitochondrial proton-transporting ATP synthase complex
Organism: Saccharomyces cerevisiae S288C
Complex Portal accession: CPX-3281
Also called: Mitochondrial respiratory chain complex V
Assembly: Hetero-30-mer

Acts to convert the energy of oxidation-reduction reactions of the electron transport chain (respiration) to the phosphorylation of ADP. The synthesis of ATP is coupled to the respiratory chain via the proton potential. The ATP synthase is a molecular motor composed of two separable parts: F1 and F0. The F1 portion contains the catalytic sites for ATP synthesis and protrudes into the mitochondrial matrix. F0 forms a proton turbine that is embedded in the inner membrane and connected to the rotor of F1. The flux of protons flowing down a potential gradient powers the rotation of the rotor driving the synthesis of ATP. Thus, the flow of protons though F0 is coupled to the synthesis of ATP.

Properties: Multimeric enzyme complex with an overall molecular weight of about 600,000 Da, consisting of an extra-membranous F1 catalytic domain linked by a central stalk to an intrinsic F0 membrane domain. ATP1 and ATP2 subunits are arranged alternately around a coiled coil of two anti-parallel alpha helices in the ATP3 subunit. The catalytic sites are in the ATP2 subunits at the ATP1/2 subunit interface. The proton pore of the ATP synthase consists of a ring of c subunits (OLI1), which rotates, driven by downhill proton diffusion across the membrane. An essential carboxylate side chain in each subunit provides a proton-binding site.

Gene Ontology: proton-transporting ATP synthase activity, rotational mechanism (GO:0046933); ATP synthesis coupled proton transport (GO:0015986); mitochondrial inner membrane (GO:0005743); proton-transporting ATP synthase complex (GO:0045259)

Components:
ATP2 (ATP synthase subunit beta, mitochondrial, UniProt P00830), 3 copies
ATP6 (ATP synthase subunit a, UniProt P00854), 1 copy
ATP8 (ATP synthase protein 8, UniProt P00856), 1 copy
ATP4 (ATP synthase subunit 4, mitochondrial, UniProt P05626), 1 copy
ATP1 (ATP synthase subunit alpha, mitochondrial, UniProt P07251), 3 copies
ATP5 (ATP synthase subunit 5, mitochondrial, UniProt P09457), 1 copy
ATP15 (ATP synthase subunit epsilon, mitochondrial, UniProt P21306), 1 copy
ATP7 (ATP synthase subunit d, mitochondrial, UniProt P30902), 1 copy
ATP3 (ATP synthase subunit gamma, mitochondrial, UniProt P38077), 1 copy
OLI1 (ATP synthase subunit 9, mitochondrial, UniProt P61829), 10 copies
TIM11 (ATP synthase subunit e, mitochondrial, UniProt P81449), 1 copy
ATP18 (ATP synthase subunit J, mitochondrial, UniProt P81450), 1 copy
ATP19 (ATP synthase subunit K, mitochondrial, UniProt P81451), 1 copy
ATP17 (ATP synthase subunit f, mitochondrial, UniProt Q06405), 1 copy
ATP16 (ATP synthase subunit delta, mitochondrial, UniProt Q12165), 1 copy
ATP20 (ATP synthase subunit g, mitochondrial, UniProt Q12233), 1 copy
ATP14 (ATP synthase subunit H, mitochondrial, UniProt Q12349), 1 copy

EC: 7.1.2.2
Rhea reactions: RHEA:57720
PDB structures: 2wpd, 2xok, 2hld, 3u2f, 6CP5, 6CP3, 6CP7, 6CP6
EMDB maps: EMD-7547, EMD-7546, EMD-7548, EMD-7549
Evidence: biological system reconstruction evidence based on inference from background scientific knowledge used in manual assertion (ECO:0005547)
References: PMID 20610387, PMID 22864911, PMID 36081786, PMID 25938092